# Transfer of succinyl moiety: reactions of human microbiome metabolites

Source: MiMeDB, the Microbial Metabolites Database

## Reactions (main precursor => main product)
Succinyl-CoA => N-Succinyl-2-amino-6-ketopimelate; enzyme: 2,3,4,5-tetrahydropyridine-2,6-dicarboxylate N-succinyltransferase; found in 1 microbe, among them Escherichia coli; source PathBank
L-Arginine => N2-succinyl-L-arginine; enzyme: Arginine N-succinyltransferase; found in 1 microbe, among them Escherichia coli; source PathBank